Pathway: UDP-N-acetyl-alpha-D-glucosamine biosynthesis
Organism: Nostoc sp. (strain PCC 7120 / SAG 25.82 / UTEX 2576)

Class: Nucleotide-sugar biosynthesis

Sub-pathway: N-acetyl-alpha-D-glucosamine 1-phosphate from alpha-D-glucosamine 6-phosphate (route II)
Step 2 of 2: Bifunctional protein GlmU, gene glmU (alr3921), UniProt Q8YQB2, EC 2.7.7.23, 2.3.1.157
  alpha-D-glucosamine 1-phosphate + acetyl-CoA = N-acetyl-alpha-D-glucosamine 1-phosphate + CoA + H(+) [RHEA:13725]
  N-acetyl-alpha-D-glucosamine 1-phosphate + UTP + H(+) = UDP-N-acetyl-alpha-D-glucosamine + diphosphate [RHEA:13509]
  Cofactors: Mg(2+)
  Location: Cytoplasm
  Function: Catalyzes the last two sequential reactions in the de novo biosynthetic pathway for UDP-N-acetylglucosamine (UDP-GlcNAc). The C-terminal domain catalyzes the transfer of acetyl group from acetyl coenzyme A to glucosamine-1-phosphate (GlcN-1-P) to produce N-acetylglucosamine-1-phosphate (GlcNAc-1-P), which is converted into UDP-GlcNAc by the transfer of uridine 5-monophosphate (from uridine 5-triphosphate), a reaction catalyzed by the N-terminal domain.
  Evidence for the pathway: by sequence model

Sub-pathway: UDP-N-acetyl-alpha-D-glucosamine from N-acetyl-alpha-D-glucosamine 1-phosphate
Step 1 of 1: Bifunctional protein GlmU, gene glmU (alr3921), UniProt Q8YQB2, EC 2.7.7.23, 2.3.1.157
  alpha-D-glucosamine 1-phosphate + acetyl-CoA = N-acetyl-alpha-D-glucosamine 1-phosphate + CoA + H(+) [RHEA:13725]
  N-acetyl-alpha-D-glucosamine 1-phosphate + UTP + H(+) = UDP-N-acetyl-alpha-D-glucosamine + diphosphate [RHEA:13509]
  Cofactors: Mg(2+)
  Location: Cytoplasm
  Evidence for the pathway: by sequence model
